Ilk: innate immunity interactions
Curated in InnateDB. Organism: Mus musculus.

- Complex of 3 interactors (physical association). protein cross-linking with a bifunctional reagent, epithelial cell, lens, PMID 18503049
- Sparc interacts with Ilk (physical association). anti bait coimmunoprecipitation, fibroblast, PMID 16115889